Prostaglandins
Homo sapiens, Comparative Toxicogenomics Database, MeSH D011453

Interactions in context:
- [Pyruvaldehyde binds to ALB protein] which results in decreased metabolism of Prostaglandins (PMID 20934417)
- GSTA2 protein affects the chemical synthesis of Prostaglandins (PMID 15077012)
- 15-deoxy-delta(12,14)-prostaglandin J2 inhibits the reaction [IL1B protein results in decreased abundance of Prostaglandins] (PMID 11457450)
- IL1B protein results in increased abundance of Prostaglandins (PMID 11457450)

Effects on cell and tissue processes:
- Prostaglandins affects regulation of blood circulation, in Cardiovascular System (PMID 3965332)
